Organism: Homo sapiens
Category: Drug Action

Description:
Carfentanil (also known as carfentanyl or Wildnil) is analgesic that can bind to mu-type opioid receptor to activate associated G-protein in the sensory neurons of central nervous system (CNS), which will reduce the level of intracellular cAMP by inhibiting adenylate cyclase. The binding of carfentanil will eventually lead to reduced pain because of decreased nerve conduction and release of neurotransmitter. Hyperpolarization of neuron is caused by inactivation of calcium channels and activation of potassium channels via facilitated by G-protein.

Steps:
1. Transport: Potassium [Cytoplasm] => Potassium [Extracellular Space]; transporter: Nicotinic Acetylcholine Receptor (CHRNB2, CHRNA4), Voltage Gated Potassium Channel (KCND2, KCNIP2)
2. Transport: Sodium [Extracellular Space] => Sodium [Cytoplasm]; transporter: Sodium channel (SCN10A, SCN1B), Nicotinic Acetylcholine Receptor (CHRNB2, CHRNA4)
3. Transport: Calcium [Extracellular Space] => Calcium [Cytoplasm]; transporter: L type Calcium channel (CACNA2D2, CACNB1, CACNA1A), Nicotinic Acetylcholine Receptor (CHRNB2, CHRNA4), Glutamate receptor ionotropic (GRIN3A, GRIN2A, GRIN1)
4. Transport: Norepinephrine => Norepinephrine [Extracellular Space]
5. Transport: Sodium [Extracellular Space] + Norepinephrine [Extracellular Space] => Norepinephrine + Sodium; transporter: Sodium-dependent noradrenaline transporter (SLC6A2)
6. Transport: Serotonin => Serotonin [Extracellular Space]
7. Transport: Sodium [Extracellular Space] + Serotonin [Extracellular Space] => Serotonin + Sodium; transporter: Sodium-dependent serotonin transporter (SLC6A4)
8. Transport: Sodium [Extracellular Space] + Dopamine [Extracellular Space] => Dopamine + Sodium; transporter: Sodium-dependent dopamine transporter (SLC6A3)
9. Transport: Dopamine => Dopamine [Extracellular Space]
10. Adenosine triphosphate [Neuron, Cytoplasm] + Water [Neuron, Cytoplasm] + 3 Sodium [Neuron, Cytoplasm] + 2 Potassium [Neuron, Extracellular Space] => Adenosine diphosphate [Neuron, Cytoplasm] + Phosphate [Neuron, Cytoplasm] + 3 Sodium [Neuron, Extracellular Space] + 2 Potassium [Neuron, Cytoplasm]; enzyme: Sodium/potassium ATPase (ATP1A3, ATP1A2, FXYD2, ATP1B3, ATP1A4, ATP1B2, ATP1B1, ATP1A1) in Cell Membrane; EC 3.6.3.9
11. Pro-opiomelanocortin (POMC) => Beta-endorphin (POMC); enzyme: Neuroendocrine convertase 2 (PCSK2); EC 3.4.21.94
12. Transport: Beta-endorphin (POMC) => Beta-endorphin (POMC) [Extracellular Space]

Regulation:
Activation (+): Norepinephrine activation of Alpha-1A adrenergic receptor; Alpha-1A adrenergic receptor (ADRA1A) [Cell Membrane]; Norepinephrine [Extracellular Space]
Activation (+): Dopamine activation of dopamine receptor; Dopamine [Extracellular Space]; D(1A) dopamine receptor (DRD1) [Cell Membrane]
Activation (+): Carfentanil activates Mu-type opioid receptor; Carfentanil [Synapse]; Mu-type opioid receptor (OPRM1) [post-synaptic membrane]
Activation (+): Beta-Endorphin activation of Mu-Type Receptor; Beta-endorphin (POMC) [Extracellular Space]; Mu-type opioid receptor (OPRM1) [Cell Membrane]
Activation (+): Serotonin activate of 5-hydroxytryptamine receptor 1A; 5-hydroxytryptamine receptor 1A (HTR1A) [Cell Membrane]; Serotonin [Extracellular Space]

Linked pathways:
Carfentanil activates Mu-type opioid receptor; Beta-Endorphin activation of Mu-Type Receptor; Serotonin activate of 5-hydroxytryptamine receptor 1A; Norepinephrine activation of Alpha-1A adrenergic receptor; Dopamine activation of dopamine receptor

Proteins:
Sodium/potassium-transporting ATPase subunit alpha-3 (ATP1A3, P13637); Alpha-1A adrenergic receptor (ADRA1A, P35348); Glutamate [NMDA] receptor subunit 3A (GRIN3A, Q8TCU5); Sodium channel subunit beta-1 (SCN1B, Q07699); ATPase, (Na+)/K+ transporting, beta 4 polypeptide (B7ZKV8); Beta-endorphin (POMC, P01203); Sodium channel protein type 10 subunit alpha (SCN10A, Q9Y5Y9); Sodium/potassium-transporting ATPase subunit gamma (FXYD2, P54710); Sodium/potassium-transporting ATPase subunit beta-3 (ATP1B3, P54709); Sodium-dependent noradrenaline transporter (SLC6A2, P23975); Neuroendocrine convertase 2 (PCSK2, P16519); Neuronal acetylcholine receptor subunit alpha-4 (CHRNA4, P43681); Pro-opiomelanocortin (POMC, P01189); D(1A) dopamine receptor (DRD1, P21728); Neuronal acetylcholine receptor subunit beta-2 (CHRNB2, P17787); Sodium-dependent serotonin transporter (SLC6A4, P31645); Sodium/potassium-transporting ATPase subunit beta-1 (ATP1B1, P05026); Sodium/potassium-transporting ATPase subunit beta-2 (ATP1B2, P14415); Sodium/potassium-transporting ATPase subunit alpha-4 (ATP1A4, Q13733); Sodium/potassium-transporting ATPase subunit alpha-1 (ATP1A1, P05023); Voltage-dependent calcium channel subunit alpha-2/delta-2 (CACNA2D2, Q9NY47); Sodium-dependent dopamine transporter (SLC6A3, Q01959); Voltage-dependent P/Q-type calcium channel subunit alpha-1A (CACNA1A, O00555); Mu-type opioid receptor (OPRM1, P35372); Glutamate [NMDA] receptor subunit zeta-1 (GRIN1, Q05586); 5-hydroxytryptamine receptor 1A (HTR1A, P08908); Voltage-dependent L-type calcium channel subunit beta-1 (CACNB1, Q02641); Kv channel-interacting protein 2 (KCNIP2, Q9NS61); Glutamate [NMDA] receptor subunit epsilon-1 (GRIN2A, Q12879); Potassium voltage-gated channel subfamily D member 2 (KCND2, Q9NZV8); Sodium/potassium-transporting ATPase subunit alpha-2 (ATP1A2, P50993)

Metabolites:
Adenosine diphosphate; Adenosine triphosphate; Calcium; Carfentanil; Dopamine; Norepinephrine; Phosphate; Potassium; Serotonin; Sodium; Water

References:
PMID 18443637, PMID 7905839, PMID 7957926, PMID 7891175, PMID 11176968, PMID 10049321, PMID 8898206, PMID 1385409, PMID 1309651, PMID 7916667, PMID 9880589, PMID 10766861, PMID 10762351, PMID 9839820, PMID 16641997, PMID 21248752, PMID 7851891

Pathway: Carfentanil Action Pathway (SMP0000414, PW000420)